Organism: Escherichia coli O157:H7 (strain EC4115 / EHEC)

Member: Fructose-1,6-bisphosphatase class 1, gene fbp (ECH74115_5751), UniProt B5Z3I7, EC 3.1.3.11
  beta-D-fructose 1,6-bisphosphate + H2O = beta-D-fructose 6-phosphate + phosphate [RHEA:11064]
  Cofactors: Mg(2+)
  Location: Cytoplasm
  Evidence for the pathway: by sequence model
Member: Phosphoenolpyruvate carboxykinase (ATP), gene pckA (ECH74115_4709), UniProt B5YTV3, EC 4.1.1.49
  oxaloacetate + ATP = phosphoenolpyruvate + ADP + CO2 [RHEA:18617]
  Cofactors: Mn(2+)
  Location: Cytoplasm
  Function: Involved in the gluconeogenesis. Catalyzes the conversion of oxaloacetate (OAA) to phosphoenolpyruvate (PEP) through direct phosphoryl transfer between the nucleoside triphosphate and OAA.
  Evidence for the pathway: by sequence model
Member: Glucose-6-phosphate isomerase, gene pgi (ECH74115_5504), UniProt B5Z0C4, EC 5.3.1.9
  alpha-D-glucose 6-phosphate = beta-D-fructose 6-phosphate [RHEA:11816]
  Location: Cytoplasm
  Function: Catalyzes the reversible isomerization of glucose-6-phosphate to fructose-6-phosphate.
  Evidence for the pathway: by sequence model
Member: Triosephosphate isomerase, gene tpiA (ECH74115_5374), UniProt B5YZ57, EC 5.3.1.1
  D-glyceraldehyde 3-phosphate = dihydroxyacetone phosphate [RHEA:18585]
  Location: Cytoplasm
  Evidence for the pathway: by sequence model

Pathway: gluconeogenesis (carbohydrate biosynthesis) in Escherichia coli O157:H7 (strain EC4115 / EHEC).
